Automatic matches of the figure's words to Homo sapiens gene names (unchecked): IGF1, PDK1, TSC2, TSC1, SESN3, RHEB, EIF4E

Caption: (a) Insulin and IGF1 receptors activate IRS proteins, which in turn activate PI3 kinase. PI3K generates PIP3, which bind to the pleckstrin homology (PH) domain of the three Akt isoforms and translocate them to the membrane, where they are phosphorylated by PDK1 and mTORC2 for full activation. Akt phosphorylates and inactivates the FoxO transcription factors. Akt also phosphorylates Tsc2 and inhibits its activity, resulting in the activation of Rheb. Rheb activates mTORC1, which phosphorylates and activates S6K1, and phosphorylates and inactivates the 4E-BPs, resulting in the activation of eIF4E and 5′cap-dependent mRNA translation. Akt also can activate mTORC1 through the generation of intracellular ATP and the inactivation of AMPK, which otherwise inhibits mTORC1. The inhibition of FoxO by Akt prevents the induction of Sestrin 3, which otherwise activates AMPK and inhibits mTORC1. The activation of mTORC1 elicits a negative feedback loop that inhibits Akt activity either through S6K1 and the inactivation of IRS proteins or through other mechanisms. (b) The generic primary structure of Akt proteins is shown. Binding of PIP3 to the PH domain and the phosphorylations by PDK1 and mTORC2 are illustrated.
Paper: Akt isoforms and glucose homeostasis - the leptin connection. Nissim Hay. Trends Endocrinol Metab. ;22(2):66-73. PMC3427792, F1
Pathway figure: Akt isoforms and glucose homeostasis - the leptin connection
